# dicarboxylate transporter

Organism: Escherichia coli O157:H7

## Transport
L-Aspartic acid: Periplasmic Space => Cytosol; Succinic acid: Periplasmic Space <= Cytosol; transporter in Inner Membrane

## Subunits
Anaerobic C4-dicarboxylate transporter dcuC (dcuC, UniProt P0ABP4). Involved in C4-dicarboxylate transmembrane transporter activity. Responsible for the transport of C4-dicarboxylates during anaerobic growth.
Anaerobic C4-dicarboxylate transporter dcuA (dcuA, UniProt P0ABN5). Involved in C4-dicarboxylate transmembrane transporter activity. Responsible for the transport of C4-dicarboxylates from the periplasm across the inner membrane.
Anaerobic C4-dicarboxylate transporter dcuB (dcuB, UniProt P0ABP1). Involved in C4-dicarboxylate transmembrane transporter activity. Responsible for the transport of C4-dicarboxylates from the periplasm across the inner membrane.